C1c-C2b:O1a-*:C1c+C1c-C1c+C2c; C1c-C2c:*-*:C1c+C6a+N1a-C2b+C6a+N1a
KEGG reaction class RC03273 (atom-type changes at the reaction centre, the different atoms and the matched atoms)

## Substrate-product pairs
  2-Amino-2-deoxy-D-gluconate / (2Z,4S,5R)-2-Amino-4,5,6-trihydroxyhex-2-enoate

## Reactions
  2-Amino-2-deoxy-D-gluconate <=> (2Z,4S,5R)-2-Amino-4,5,6-trihydroxyhex-2-enoate + H2O (R10773)
